# nicotinic acetylcholine receptor alpha-10
KEGG ortholog K04811
Symbol: CHRNA10

[Pathways]
- Neuroactive ligand-receptor interaction (map04080)

[Functional classification]
- KEGG Orthology (KO) > Brite Hierarchies > Protein families: signaling and cellular processes > Ion channels
- Ion channels > Ligand-gated channels > Acetylcholine (nicotinic)

[Genes in model organisms]
- Homo sapiens (human): CHRNA10
- Mus musculus (house mouse): Chrna10
- Rattus norvegicus (rat): Chrna10
- Danio rerio (zebrafish): 101882637, chrna10a

[Cross-references]
- GO: 0004889 0015464
- TC: 1.A.9.1

[References]
- Lustig LR et al. Molecular cloning and mapping of the human nicotinic acetylcholine receptor alpha10 (CHRNA10). Genomics 73:272-83 (2001) doi:10.1006/geno.2000.6503
- Sgard F et al. A novel human nicotinic receptor subunit, alpha10, that confers functionality to the alpha9-subunit. Mol Pharmacol 61:150-9 (2002) doi:10.1124/mol.61.1.150
